casiopeina II-glycine
Homo sapiens, Comparative Toxicogenomics Database, MeSH C505569

Casiopeina II-glycine results in increased activity of protein:
- HSF1 (PMID 34170685)
